CDK-mediated phosphorylation and removal of Cdc6
Signed pathway graph from Reactome. Organism: Homo sapiens.

- ATP activates or gives rise to (+) CDC6; ADP
- CDC6 activates or gives rise to (+) CDC6; ADP
- CDK activates or gives rise to (+) ADP
- UniProt:P62988 RPS27A subunit 1 76 1-76 is released or formed from 26S Proteasome, ubiquitinated Cdc6
- ubiquitinated Cdc6 is a complex of CDC6, UniProt:P62988 RPS27A subunit 1 76 1-76, ATP

Genes (2): CDC6, RPS27A